Futalosine (cpd17270) in ModelSEED biochemistry

formula C19H17N4O7, charge -1; SMILES O=C([O-])c1cccc(C(=O)CC[C@H]2O[C@@H](n3cnc4c(=O)[nH]cnc43)[C@H](O)[C@@H]2O)c1; InChIKey VEDWXCWBMDQNCV-SCFUHWHPSA-M

Synonyms: 3-{3-[(2R,3S,4R,5R)-3,4-dihydroxy-5-(6-oxo-1,6-dihydro-9H-purin-9-yl)tetrahydrofuran-2-yl]propanoyl}benzoate; 3-{3-[(2R,3S,4R,5R)-3,4-dihydroxy-5-(6-oxo-1,6-dihydro-9H-purin-9-yl)tetrahydrofuran-2-yl]propanoyl}benzoic acid

KEGG C16999; MetaCyc CPD-10477; ChEBI 58863; BiGG fut

Formed in:
- Chorismate + Inosine + UNKNOWN <=> Futalosine (rxn20983)
- H2O + H+ + 6-amino-6-deoxyfutalosine => NH3 + Futalosine (rxn40436, EC 3.5.4.40)
Consumed in:
- H2O + Futalosine <=> HYXN + Dehypoxanthine futalosine (rxn14263, EC 3.2.2.26)
- Futalosine => Chorismate (rxn15753, EC 4.1.99.-)
- Futalosine => Phosphoenolpyruvate + Chorismate + Inosine (rxn50139)